Kinetic measurements of one enzymatic reaction
Stenotrophomonas maltophilia: beta-lactamase (EC 3.5.2.6).
  - forward direction; rate law Michaelis-Menten; recombinant; pH 7, 25 °C; kcat/Km(Clavulanic acid) 5e+05 M^-1 s^-1, Km(Clavulanic acid) 2.2e-05 ± 2e-06 M, concentration(Clavulanic acid) 2.2e-06 to 0.00022 M, kcat 11 ± 1 s^-1

Reaction: H2O + Clavulanic acid <-> Substituted beta-amino acid (SABIO-RK)